Pitx1 (MGI:MGI:107374)
GO-CAM causal activity model. Organism: Mus musculus.

Annotated activities:
- Pitx1 acts causally upstream of or within skeletal system development [PMID 10101115]
- Pitx1 acts causally upstream of or within positive regulation of transcription by RNA polymerase II [PMID 10431247]
- Pitx1 acts causally upstream of or within hindlimb morphogenesis [PMID 16989801]
- Pitx1 acts causally upstream of or within embryonic hindlimb morphogenesis [PMID 18231602]
- Pitx1 acts causally upstream of or within pituitary gland development [PMID 10049363]
- Pitx1 acts causally upstream of or within branchiomeric skeletal muscle development (results in development of 1st branchial arch) [PMID 17384148]
- Pitx1 acts causally upstream of or within cartilage development [PMID 10101115]
- Pitx1 acts causally upstream of or within positive regulation of transcription by RNA polymerase II (input Cga) [PMID 9192866]
- Pitx1 acts causally upstream of or within myoblast fate commitment (occurs in 1st branchial arch; results in commitment to myoblast) [PMID 17384148]
- Pitx1 has protein binding [PMID 9192866]
Other statements:
- Pitx1 (located in cytoplasm) [PMID 19531352]
- Pitx1 (located in nucleus) [PMID 19531352]
- Pitx1 (part of transcription regulator complex) [PMID 9192866]